MNXR132619: non-specific protein-tyrosine kinase

Reaction: p-cyclin_cdc2 + ATP = p-cyclin_cdc2-p + ADP
Not balanced or not checked.
Compounds:
- p-cyclin_cdc2 (MNXM163877; sabiorkM:29840)
- ATP (MNXM3; chebi:30616), C10H12N5O13P3, charge -4, SMILES NC1=NC=NC2=C1N=CN2[C@@H]1O[C@H](COP(=O)([O-])OP(=O)([O-])OP(=O)([O-])[O-])[C@@H](O)[C@H]1O
- p-cyclin_cdc2-p (MNXM163878; sabiorkM:29842)
- ADP (MNXM40333; chebi:456216), C10H12N5O10P2, charge -3, SMILES NC1=NC=NC2=C1N=CN2[C@@H]1O[C@H](COP(=O)([O-])OP(=O)([O-])[O-])[C@@H](O)[C@H]1O
EC numbers: 2.7.10.2 (non-specific protein-tyrosine kinase)

The same reaction in each source database:
- SABIO-RK 14095: ATP + p-cyclin_cdc2 = ADP + p-cyclin_cdc2-p
